Complex: CLDN1-MMP2 complex
Species: Homo sapiens
Database: CORUM
Synonyms: CLG4A-CLDN1 complex
Functions: metallopeptidase activity
Cell line: 293T cells
Purification: anti bait coimmunoprecipitation
Reference: PMID 11382769

Subunits (2):
- CLDN1 (claudin 1): Claudin-1
- MMP2 (matrix metallopeptidase 2): 72 kDa type IV collagenase
